Organism: Pyrococcus abyssi (strain GE5 / Orsay)

Sub-pathway: sulfite from sulfate
Step 1 of 3: Sulfate adenylyltransferase, gene sat (PYRAB11700), UniProt P56863, EC 2.7.7.4
  sulfate + ATP + H(+) = adenosine 5'-phosphosulfate + diphosphate [RHEA:18133]
Step 2 of 3: Probable adenylyl-sulfate kinase, gene cysC (PYRAB11720), UniProt P56858, EC 2.7.1.25
  adenosine 5'-phosphosulfate + ATP = 3'-phosphoadenylyl sulfate + ADP + H(+) [RHEA:24152]
  Function: Catalyzes the synthesis of activated sulfate.

Pathway: hydrogen sulfide biosynthesis (sulfur metabolism) in Pyrococcus abyssi (strain GE5 / Orsay).
